Organism: Homo sapiens
Source: OmniPath curated transcription factor targets

Targets, with the resources that list them (1):
- MMP2 (matrix metallopeptidase 2): TRRUST; PMID 15781633

Transcription factor: SSX2 (SSX family member 2)
